Mechanisms of human NLRP6 inflammasome activation
NLRP inflammasomes in health and disease. Zhihao Xu, et al. Mol Biomed. 2024 Dec;5(NA). PMC11033252, F6

The mechanisms of human NLRP6 inflammasome activation. The activation of NLRP6 inflammasome obey a two-steps mechanism: a priming and an activation. In the priming step, induction of the Nlrp6 gene transcription and other NLRP6 inflammasome components is triggered by TNF‐α, viral and bacterial PAMPs/DAMPs, and/or the peroxisome proliferator‐activated receptor-γ (PPAR‐γ). Once translated, NLRP6 inflammasome is activated by dsARN from RNA virus and LPS, and occurs through NLRP6 recruitment of ASC and Casp1. The activated NLRP6 inflammasome activates IL-1β, and IL-18 from their respective precursors (pro-IL-1β, and pro-IL-18, respectively) by catalytic cleavage. NLRP6 inflammasome also catalyses digestion of GSDMD into GSDMD-C and GSDMD-N that forms gasdermin membrane pore, which yields to pyroptosis. IL-1β and IL-18 cytokines are release out of the cells to promote pro-inflammatory responses. Besides, the NLRP6 protein is also found in the cytosol in low level and is autoinhibited in quiescent cell condition. In this condition, LTA from Gram + bacteria induce an indirect non-canonical activation of the NLRP6 inflammasome. LTA activates caspase-11 (involved in the non-canonical inflammasome activation pathway) which trigger activation of NLRP3/6 inflammasomes, through production of ions flux (specifically K+ efflux via GSDMD pores), which in turn activate caspase-1 and release IL-1β and IL-18

Candidate Homo sapiens genes, from OCR of the figure and alias matching: TNF, TLR4, LTA, NLRP6, CASP1, GSDMD, NLRP3
